MNXR152518: R08075

Reaction: UDP (MNXM1102128) + trans-Zeatin-7-beta-D-glucoside (MNXM1369332) + H(+) (MNXM1) = UDP-alpha-D-glucose (MNXM1364019) + trans-zeatin (MNXM1371472)
Mass and charge balanced.
Compounds:
- UDP (MNXM1102128; chebi:58223), C9H11N2O12P2, charge -3, SMILES O=C1C=CN([C@@H]2O[C@H](COP(=O)([O-])OP(=O)([O-])[O-])[C@@H](O)[C@H]2O)C(=O)N1
- trans-Zeatin-7-beta-D-glucoside (MNXM1369332; chebi:80494), C16H23N5O6, charge 0, SMILES C/C(=C\CNC1=C2C(=NC=N1)N=CN2[C@@H]1O[C@H](CO)[C@@H](O)[C@H](O)[C@H]1O)CO
- H(+) (MNXM1; mnx:PROTON), H, charge 1, SMILES [H+]
- UDP-alpha-D-glucose (MNXM1364019; chebi:58885), C15H22N2O17P2, charge -2, SMILES O=C1C=CN([C@@H]2O[C@H](COP(=O)([O-])OP(=O)([O-])O[C@H]3O[C@H](CO)[C@@H](O)[C@H](O)[C@H]3O)[C@@H](O)[C@H]2O)C(=O)N1
- trans-zeatin (MNXM1371472; chebi:16522), C10H13N5O, charge 0, SMILES C/C(=C\CNC1=NC=NC2=C1N=CN2)CO
EC numbers: 2.4.1.-; 2.4.1.118 (cytokinin 7-beta-glucosyltransferase)

The same reaction in each source database:
- KEGG R08075: Zeatin + UDP-glucose <=> trans-Zeatin-7-beta-D-glucoside + UDP
- SABIO-RK 13126: UDPglucose + trans-Zeatin = UDP + trans-Zeatin-7-beta-D-glucoside
- ModelSEED rxn07864 (R08075): UDP-glucose + Zeatin = UDP + trans-Zeatin-7-beta-D-glucoside
